14a-formylsteroids (cpd36784) in ModelSEED biochemistry

formula C20H31OR, charge 0; SMILES *C1CC[C@@]2(C=O)C3CCC4CCCCC4(C)C3CCC12C

Synonyms: 14alpha-formyl steroid; 14alpha-formyl steroids; a 14alpha-formyl steroid; a 14alpha-formylsteroid

MetaCyc 14a-formylsteroids; ChEBI 176902

Formed in:
- O2 + Reduced flavin + 14a-Hydroxymethylsteroids <=> 2 H2O + H+ + Flavin + 14a-formylsteroids (rxn46719)
- O2 + 14a-Hydroxymethylsteroids + reduced [NADPH--hemoprotein reductase] <=> 2 H2O + H+ + 14a-formylsteroids + oxidized [NADPH--hemoprotein reductase] (rxn56455)
- O2 + 2 H+ + 2 Reduced-ferredoxins + 14a-Hydroxymethylsteroids <=> 2 H2O + 2 Oxidized-ferredoxins + 14a-formylsteroids (rxn58322)
Consumed in:
- O2 + Reduced flavin + 14a-formylsteroids <=> H2O + Formate + 2 H+ + Flavin + Delta-14-steroids (rxn44456)
- O2 + 14a-formylsteroids + reduced [NADPH--hemoprotein reductase] <=> H2O + Formate + 2 H+ + Delta-14-steroids + oxidized [NADPH--hemoprotein reductase] (rxn56456)
- O2 + H+ + 2 Reduced-ferredoxins + 14a-formylsteroids <=> H2O + Formate + 2 Oxidized-ferredoxins + Delta-14-steroids (rxn59659)